A compound

## Properties
  Formula: C9H8O2
  Exact mass: 148.0524
  Mol weight: 148.16

The compound described above: Cinnamic acid
KEGG compound C10438
Also called: Benzeneacrylic acid

## Comment
  Generic compound in reaction hierarchy
  Usually trans-form
  Exists in cis and trans forms (the trans-form is shown here)

## Cross-references
  CAS: 621-82-9
  PubChem: 12623
  ChEBI: 27386 35697
  KNApSAcK: C00000170 C00029961
  PDB-CCD: TCA[PDBj]
  J-GLOBAL: J2.087G
